Type: synthetic organic, approved drug

Targets:
- Cav1.2 [Cacna1c] (gating inhibitor, antagonist; pIC50 7.0-8.0; mouse; PMID 10973973)
- Cav1.2 [CACNA1C] (gating inhibitor, antagonist; pIC50 7.1; human; PMID 15454078)
- Cav1.3 [Cacna1d] (gating inhibitor; pIC50 6.4-7.0; mouse; PMID 12900400)

Ligand: nisoldipine